MNXR194209: reaction in the MetaNetX namespace

Reaction: L-asparagine (MNXM1107821) + (9Z)-octadecenoate (MNXM1364393) = N-(9Z-octadecenoyl)-L-asparagine (MNXM63916) + H2O (WATER)
Mass and charge balanced.
Compounds:
- L-asparagine (MNXM1107821; chebi:58048), C4H8N2O3, charge 0, SMILES NC(=O)C[C@H]([NH3+])C(=O)[O-]
- (9Z)-octadecenoate (MNXM1364393; chebi:30823), C18H33O2, charge -1, SMILES CCCCCCCC/C=C\CCCCCCCC(=O)[O-]
- N-(9Z-octadecenoyl)-L-asparagine (MNXM63916; chebi:149730), C22H39N2O4, charge -1, SMILES CCCCCCCC/C=C\CCCCCCCC(=O)N[C@@H](CC(N)=O)C(=O)[O-]
- H2O (WATER; mnx:WATER), H2O, charge 0, SMILES [H]O[H]

The same reaction in each source database:
- Rhea 64136: N-(9Z-octadecenoyl)-L-asparagine + H2O = L-asparagine + (9Z)-octadecenoate
